Glycogen biosynthesis in Bordetella petrii (strain ATCC BAA-461 / DSM 12804 / CCUG 43448 / CIP 107267 / Se-1111R)

Class: Glycan biosynthesis

Member: Glycogen synthase, gene glgA (Bpet2372), UniProt A9IMI9, EC 2.4.1.21
  [(1->4)-alpha-D-glucosyl](n) + ADP-alpha-D-glucose = [(1->4)-alpha-D-glucosyl](n+1) + ADP + H(+) [RHEA:18189]
  Function: Synthesizes alpha-1,4-glucan chains using ADP-glucose.
  Evidence for the pathway: by sequence model
